One subsystem of iLF82_1304, a genome-scale metabolic model of Escherichia coli LF82: 1 reaction and 5 genes.

1. Salmochelin S4 Fe III transport via ton system extracellular
   H+ [periplasm] + Salmochelin-S4-Fe-III [extracellular space] => H+ [cytosol] + Salmochelin-S4-Fe-III [periplasm]
   Genes: (fepA or cirA) and (tonB and exbD and exbB)

Genes: fepA, cirA, tonB, exbD, exbB

Subsystem: Transport Outer Membrane